asiatic acid
Danio rerio, Comparative Toxicogenomics Database, MeSH C017032

Asiatic acid results in decreased expression of mRNA:
- cat, sod1 (PMID 38527925)

Effects on cell and tissue processes:
- asiatic acid results in increased positive regulation of neutrophil extravasation, in Heart (PMID 38527925)
